SynGO synapse annotation of Sv2b
GO-CAM causal activity model. Organism: Mus musculus.
Rationale: Fig 2: Absence of SV2B Is Associated with Elevated Resting Presynaptic Ca2+ in rod bipolar neurons. Figure 3: Absence of SV2B Is Associated with a Larger Increase in Cumulative Ca2+ and a Change in the Pattern of Exocytosis Figure 4: capacitance measurements show a decrease in the magnitude of the first exocytotic response relative to WT neurons. SV2 deficiency gives rise to both a Ca2+ phenotype and a secretory phenotype. The former is characterized by elevated spatially averaged resting Ca2+ concentration and an enhanced evoked Ca2+ response in nerve terminals. The latter is characterized by a decrease in the number of rapidly releasing vesicles, a decrease in the apparent Ca2+ sensitivity of exocytosis, an early enhance- ment of the secretory response evoked by a stimulus train, and a prolongation of membrane recovery.. Experimental description: M&M: The generation of the SV2B

Annotated activities:
1. activity of Sv2b [cell-based assay, genetically encoded fluorescent electrophysiology assay, knockout, patch-clamp recording: PMID 20620874]
   part of: regulation of synaptic vesicle exocytosis (occurs in retina) [PMID 20620874]

Gene products: Sv2b